D-glycero-D-manno-heptose 7-phosphate biosynthesis in Edwardsiella ictaluri (strain 93-146)

Class: Carbohydrate biosynthesis

Sub-pathway: D-glycero-alpha-D-manno-heptose 7-phosphate and D-glycero-beta-D-manno-heptose 7-phosphate from sedoheptulose 7-phosphate
Step 1 of 1: Phosphoheptose isomerase, gene gmhA (NT01EI_0894), UniProt C5B7W2, EC 5.3.1.28
  2 D-sedoheptulose 7-phosphate = D-glycero-alpha-D-manno-heptose 7-phosphate + D-glycero-beta-D-manno-heptose 7-phosphate [RHEA:27489]
  Cofactors: Zn(2+)
  Location: Cytoplasm
  Function: Catalyzes the isomerization of sedoheptulose 7-phosphate in D-glycero-D-manno-heptose 7-phosphate.
  Evidence for the pathway: by sequence model
